D-Rhamnose (cpd01164) in ModelSEED biochemistry

formula C6H12O5, charge 0, mass 164.0; SMILES C[C@H]1O[C@H](O)[C@@H](O)[C@@H](O)[C@@H]1O; InChIKey SHZGCJCMOBCMKK-PQMKYFCFSA-N

Synonyms: 6-Deoxy-D-mannose; D-Mannomethylose; alpha-D-rhamnopyranose; alpha-D-rhamnose

KEGG C01684; MetaCyc CPD-13829

Formed in:
- H+ [outside] + D-Rhamnose [outside] <=> H+ [inside] + D-Rhamnose [inside] (rxn13129)
- H2O [inside] + ATP [inside] + D-Rhamnose [outside] => ADP [inside] + Phosphate [inside] + H+ [inside] + D-Rhamnose [inside] (rxn18412, EC 3.6.3.17)